Organism: Homo sapiens
Source: CellTypist, cell type

Members (4):
CLEC4C, GYPA, HBM, HBQ1

Category: Erythrocytes